SNX25: innate immunity interactions
Curated in InnateDB. Organism: Homo sapiens.

- SNX25 interacts with EGR1 (physical association; SNX25 dna). chromatin immunoprecipitation assay, prostate cancer cell line, PMID 19032775